scirpilin A, scirpilin B, scirpilin C, scirpilin D and 3 more biosynthetic gene cluster from Fusarium  scirpi CGMCC 3.3656 (MIBiG BGC0002987)

Organism: Fusarium  scirpi CGMCC 3.3656 (NCBI taxon 2211609)
Biosynthetic class: PKS, Type I (ketide length 7)
Locus: OR551244.1, positions 1-24656. Evidence linking the locus to the compound: Heterologous expression [doi:10.1016/j.cclet.2023.108968]
Annotation: completeness complete, quality high, entry pending.

Compounds
- scirpilin A: C26H36O2, 380.3000 Da; class Alkylresorcinol/phloroglucinol polyketide; SMILES OC1=CC(/C(C)=C/C(C)=C/C(C)=C/CC/C(C)=C/C=C/C(C)CC)=CC(O)=C1; structure evidence: NMR [doi:10.1016/j.cclet.2023.108968]
- scirpilin B: C28H34Cl2O6, 536.2000 Da; class Alkylresorcinol/phloroglucinol polyketide; SMILES COC1=C(Cl)C(/C(C)=C/C(C)=C/C(C)=C/CC/C(C)=C/C=C/C(C(O)=O)CC(O)=O)=C(Cl)C(OC)=C1; structure evidence: NMR [doi:10.1016/j.cclet.2023.108968]
- scirpilin C: C28H34Cl2O7, 550.2000 Da; class Alkylresorcinol/phloroglucinol polyketide; SMILES COC1=C(Cl)C(/C(C)=C/C(C)=C/C(C)=C/CC/C(C)=C/C=C/C(C(O)=O)C(O)C(O)=O)=C(Cl)C(OC)=C1; structure evidence: NMR [doi:10.1016/j.cclet.2023.108968]
- scirpilin D: C26H32O7, 456.2000 Da; class Alkylresorcinol/phloroglucinol polyketide; SMILES OC1=CC(/C(C)=C/C(C)=C/C(C)=C/CC/C(C)=C/C=C/C(C(O)=O)C(O)C(O)=O)=CC(O)=C1; structure evidence: NMR [doi:10.1016/j.cclet.2023.108968]
- scirpilin E: C27H34O7, 470.2000 Da; class Alkylresorcinol/phloroglucinol polyketide; SMILES OC1=CC(/C(C)=C/C(C)=C/C(C)=C/CC/C(C)=C/C=C/C(C(O)=O)C(O)C(OC)=O)=CC(O)=C1; structure evidence: NMR [doi:10.1016/j.cclet.2023.108968]
- scirpilin F: C26H30Cl2O7, 524.1000 Da; class Alkylresorcinol/phloroglucinol polyketide; SMILES OC1=C(Cl)C(/C(C)=C/C(C)=C/C(C)=C/CC/C(C)=C/C=C/C(C(O)=O)C(O)C(O)=O)=C(Cl)C(O)=C1; structure evidence: NMR [doi:10.1016/j.cclet.2023.108968]
- scirpilin G: C27H32Cl2O7, 538.2000 Da; class Alkylresorcinol/phloroglucinol polyketide; SMILES OC1=C(Cl)C(/C(C)=C/C(C)=C/C(C)=C/CC/C(C)=C/C=C/C(C(O)=O)C(O)C(OC)=O)=C(Cl)C(O)=C1; structure evidence: NMR [doi:10.1016/j.cclet.2023.108968]

Genes, in cluster order
- fscA (WOA03494.1; 2562 aa, - strand): type I PKS. predicted role: biosynthetic; domain order PKS_KS(Iterative-KS) - PKS_AT - PKS_DH - cMT - PKS_ER - PKS_KR - PKS_PP
- fscB (WOA03495.1; 403 aa, + strand): type III PKS. predicted role: biosynthetic; domains Chal_sti_synt_N, Chal_sti_synt_C
- fscC (WOA03496.1; 499 aa, - strand): FscC. predicted role: biosynthetic, additional; domains p450
- fscD (WOA03497.1; 521 aa, + strand): FscD. predicted role: biosynthetic, additional; domains Trp_halogenase
- fscE (WOA03498.1; 417 aa, - strand): FscE. predicted role: biosynthetic, additional
- fscF (WOA03499.1; 439 aa, + strand): FscF
- fscG (WOA03500.1; 1340 aa, + strand): FscG. predicted role: transport

References: doi:10.1016/j.cclet.2023.108968